Regulon: BLA_0357 regulon
Organism: Bifidobacterium angulatum DSM 20098
Source: RegPrecise 3
Regulator type: Transcription factor
Size: 2 genes in 2 operons
Method: comparative genomics reconstruction; positions are relative to the first gene's start codon
Biological process: Galactooligosaccharide utilization
Regulator family: ROK
Regulator locus tag: BIFANG_00714
Regulog: BLA_0357 - Bifidobacteriaceae

Regulated operons:
Operon BLA_0357
  Site: TTTTCGAAAGTAGTTTTGTAAAA at -91 (score 6)
  BLA_0357 (BIFANG_00714): Transcriptional regulator, ROK family
Operon glgX
  Site: TTTTGCAAATCTGTTTTCTTAAA at -76 (score 6.2)
  glgX (BIFANG_00707): Glycogen debranching enzyme (EC 3.2.1.-)
